MNXR185926: reaction in the MetaNetX namespace

Reaction: L-methionine residue + H2O = L-methionine (S)-S-oxide residue + 2 e(-)
Not balanced or not checked.

The same reaction in each source database:
- ModelSEED rxn44769: 2 H+ + 2 e- + Protein-L-methionine-S-S-oxides = H2O + Protein-L-methionine
